Organism: Homo sapiens

Regulation collected from pathway and interaction resources:
- GNG2 (Guanine nucleotide-binding protein G(I)/G(S)/G(O) subunit gamma-2) activates [this gene product] [DIP, HINT, HPRD, IntAct, Lit-BM-17, SIGNOR, Wang; PMID 18611381, 23739333, 12606627, 12782285, 15782186, 15889144, 16301321, 27050625, 28323425, 28437792, 29466332, 29726815, 29899455, 29925945, 29925951, 30209400, 30213947, 30639101, 30814734, 31073061, 31080070, 31168089, 31243364, 31740855, 31915381, 32004460, 32004463, 32004469, 32004470, 32047270, 32060286, 32076264, 32193322, 32219215, 32296767, 32371397, 32528175, 32610344, 32690941, 32698187, 32724086, 32732395, 32807782, 32811827, 32929279, 33027691, 33038544, 33177239, 33264604, 33408414, 33547286, 33548201, 33571431, 33571432, 33664408, 33762731, 33811074, 33828102, 33858992, 33911284, 33957078, 33961781, 34020960, 34083522, 34135510, 34194039, 34216564, 34230484, 34239069, 34239071, 34260945, 34417468, 34433901, 34453129, 34497422, 34526663, 34545189, 34547628, 34556863, 34711980, 34789874, 34789875, 34878828, 34916631, 34937906, 34937912, 34949837, 35013280, 35027551, 35132089, 35210615, 35241677, 35245122, 35271311, 35324283, 35333651, 35353559, 35365641, 35365755, 35385593, 35412894, 35418677, 35418678, 35418679, 35418682, 35440625, 35446253, 35501348, 35507650, 35537452, 35570218, 35594396, 35606397, 35610220, 35614071, 35637350, 35672283, 35676276, 35687690, 35714614, 35739238, 35767622, 35817871, 35835867, 35851571, 35858343, 35913979, 35940204, 35940205, 35970999, 35977511, 35982227, 36064945, 36087581, 36103815, 36105372, 36108005, 36127364, 36138141, 36171289, 36173843, 36283409, 36302898, 36309016, 36385145, 36396650, 36411392, 36450356, 36450989, 36525977, 36543774, 36563137, 36575163, 36575181, 36588120, 36593162, 36639690, 36690613, 36720854, 36721851, 36724251, 36806352, 36810324, 36823105, 36849514, 36862765, 36881626, 36882417, 36917754, 36921049, 36922494, 36922591, 36973264, 36989299, 37001505, 37038975, 37039481, 37051308, 37081311, 37120430, 37138078, 37148874, 37155313, 37160876, 37160891, 37172014, 37216523, 37221270, 37225986, 37277332, 37285260, 37286793, 37286794, 37292845, 37327704, 37347749, 37433790, 37450587, 37461561, 37478163, 37524305, 37537379, 37563160, 37591889, 37597514, 37673067, 37673901, 37709767, 37733739, 37737235, 37741852, 37743365, 37770763, 37852260, 37863901, 37919470, 37932263, 37935376, 37935377, 37945893, 37952153, 37963465, 37973972, 37991948, 37993467, 38012147, 38012179, 38040762, 38048360, 38052802, 38055679, 38062020, 38065938, 38168118, 38177682, 38182578, 38191689, 38198545, 38215752, 38287117, 38298116, 38306437, 38326620, 38332368, 38335293, 38376112, 38418462, 38428423, 38431681, 38446662, 38480881, 38509098, 38552625, 38589608, 38603770, 38625940, 38630816, 38632411, 38647423, 38720072, 38740791, 38744983, 38753765, 11294873, 8636150, 10339615, 19168127, 19376773, 9789084, 10696571]
- GNAI1 (Guanine nucleotide-binding protein G(i) subunit alpha-1) inhibits [this gene product] [Cui2007, HINT, Wang; PMID 16371464, 26126266, 29899455, 30213947, 30639101, 31168089, 31243364, 32004460, 32004463, 32060286, 32193322, 32610344, 32929279, 33548201, 33571431, 33633398, 33762731, 33911284, 34135510, 34194039, 34216564, 34230484, 34239069, 34526663, 34545189, 34789874, 34789875, 34916631, 34937912, 34949837, 35241677, 35365641, 35385593, 35412894, 35418679, 35446253, 35501348, 35507650, 35537452, 35570218, 35606397, 35610220, 35714614, 35739238, 35767622, 35817871, 36064945, 36103815, 36105372, 36127364, 36309016, 36411392, 36450356, 36525977, 36575163, 36806352, 36810324, 36849514, 36862765, 36881626, 36882417, 36922494, 36973264, 37039481, 37138078, 37160876, 37221270, 37277332, 37285260, 37286794, 37433790, 37478163, 37591889, 37597514, 37709767, 37733739, 37743365, 37770763, 37932263, 37935376, 37935377, 37952153, 37963465, 37993467, 38012147, 38012179, 38040762, 38048360, 38052802, 38055679, 38177682, 38191689, 38306437, 38428423, 38509098, 38552625, 38630816, 38632411, 38647423, 38720072, 38744983]
- GNGT1 (Guanine nucleotide-binding protein G(T) subunit gamma-T1) activates [this gene product] [Cui2007, DIP, HINT, HPRD, Lit-BM-17, SPIKE, Wang; PMID 8636150, 12782285, 25675501, 33633398, 33961781, 35501348, 19168127, 9789084, 10360181]
- SMO (Protein smoothened) activates [this gene product] [HINT, SIGNOR, Wang; PMID 31168089, 32929279, 16885213, 23074268]
- CXCR3 (C-X-C chemokine receptor type 3) activates [this gene product] [HINT, Wang; PMID 38012179, 38177682]
- F2 (Prothrombin) acts on [this gene product] [ACSN, Wang; PMID 14652070, 15707890]
- MAP3K3 (Mitogen-activated protein kinase kinase kinase 3) acts on [this gene product] [PhosphoPoint, SPIKE; PMID 14743216, 17145710]
- RIPK3 (Receptor-interacting serine/threonine-protein kinase 3) acts on [this gene product] [PhosphoPoint, SPIKE; PMID 14743216, 17145710]
- TBXA2R (Thromboxane A2 receptor) inhibits [this gene product] [HINT, Lit-BM-17, Wang; PMID 12399457, 15782186]
- ATM (Serine-protein kinase ATM) acts on [this gene product] [SPIKE; PMID 17525332]
- FZD3 (Frizzled-3) activates [this gene product] [SIGNOR, Wang; PMID 17251915]
- GPER1 (G protein-coupled estrogen receptor 1) activates [this gene product] [SIGNOR; PMID 10696571]
- GPSM3 (G protein-signaling modulator 3) inhibits [this gene product] [SIGNOR; PMID 22843681]
- PHPT1 (14 kDa phosphohistidine phosphatase) acts on [this gene product] [DEPOD; PMID 16039992]
- Signalling regulators without a cited paper, each activates [this gene product]: AKT1, AR, ARRB1, CXCL12, CXCR4, ESR2, F2RL3, FZD6, GRK4, LPAR1, PDE6D, PF4, PRKACB, PRKACG, PRKAR1A, PRKAR1B, PRKAR2A, PRKAR2B, PRKCA, PRKCB, WNT11, WNT4, WNT5A, WNT6 [Wang]; PAWR [Cui2007, Wang]
- ESR2 (Estrogen receptor beta) induces transcription of [this gene product] [ExTRI, PAZAR; PMID 19170076, 21235772]
- E2F4 (Transcription factor E2F4) regulates transcription of [this gene product] [JASPAR, PAZAR, DoRothEA confidence C; PMID 21247883]
- MYC (Myc proto-oncogene protein) regulates transcription of [this gene product] [HTRIdb; PMID 18414489]
- SMARCA4 (SWI/SNF-related matrix-associated actin-dependent regulator of chromatin subfamily A member 4) regulates transcription of [this gene product] [PAZAR; PMID 19505939]
- Phosphorylation at His266 by NME2 [PhosphoSite]
- Binding partners, no direction known: ADRB2 [HINT, Lit-BM-17, Wang; PMID 15782186, 31740855, 38480881, 23798571]; AGA [Cui2007, Wang]; AGTR2 [Cui2007, Wang]; CCR3 [Cui2007, HINT, Wang; PMID 35570218]; CCR5 [HINT, Wang; PMID 34230484]; CHRM1 [HINT, Wang; PMID 31073061]; EDNRA [HINT, Wang; PMID 36882417]; EDNRB [HINT, Wang; PMID 36882417]; FPR1 [HINT, Wang; PMID 35365641, 36064945]; GAA [Cui2007, Wang]; GNA11 [Cui2007, HINT, Wang; PMID 35271311]; GNA12 [Cui2007, HPRD, SPIKE, Wang; PMID 7829508, 16189514]; GNA13 [Cui2007, HINT, Wang; PMID 35271311, 35418682, 36543774, 37673067]; GNAI2 [HINT, IntAct, Lit-BM-17, Wang; PMID 16371464, 16782902, 29925945, 33961781, 34497422, 34556863, 35271311, 35365641, 35637350, 36717591, 37155313]; GNAI3 [HINT, Lit-BM-17, Wang; PMID 16371464, 22186894, 26126266, 33961781, 34135510, 35210615, 35271311, 37286794, 38326620, 26186194]; GNAO1 [HINT, Wang; PMID 29925951, 31073061, 33408414, 35027551, 35245122, 35594396, 35851571, 36138141, 36173843, 36450989, 36690613, 37138078, 37852260, 38332368, 38431681]; GNAQ [Cui2007, HINT, Wang; PMID 33961781, 34556863, 35132089, 35271311, 35672283, 36724251, 37038975, 37286793]; GNAZ [HINT, Wang; PMID 37138078]; GNG10 [HINT, HPRD, SPIKE; PMID 12782285, 16301321, 33961781, 35271311, 7665596, 16189514]; GNG11 [HINT, HPRD; PMID 12782285, 16301321, 7665596]; GNG13 [HINT, HPRD; PMID 10570481, 12782285, 16301321]; GNG3 [HINT, HPRD, Lit-BM-17; PMID 11294873, 12782285, 16301321, 33961781, 8636150, 19168127]; GNG4 [HINT, HPRD, Lit-BM-17; PMID 12782285, 16884933, 7665596, 8636150, 19168127]; GNG5 [HINT, HPRD, IntAct, Lit-BM-17; PMID 12782285, 33961781, 35271311, 8636150, 25416956, 19168127]; GNG7 [BioGRID, HINT, HPRD, Lit-BM-17, SPIKE; PMID 28087732, 12782285, 16301321, 33961781, 35271311, 8308009, 8636150, 19168127, 16189514]; GNGT2 [Lit-BM-17, Wang; PMID 19168127, 8636150]; GRK2 [BioGRID, HINT, Wang; PMID 10744734, 15102938, 17548351, 25238254, 27050625, 28323425, 33038544]; HDAC5 [HPRD, Wang; PMID 16221676]; MTNR1A [HPRD, SPIKE; PMID 17215244, 17145710]; PDCL [HINT, HPRD, Lit-BM-17; PMID 15889144, 25675501, 33961781, 35271311, 19376773]
- Binding partners, no direction known: PFDN5 [HINT, IntAct; PMID 33961781, 25036637]; PRB3 [Cui2007, Wang]; PTH1R [HINT, HPRD; PMID 37148874, 37524305, 16099817]; RACK1 [HPRD, SPIKE; PMID 12359736, 16189514]; RASD1 [HPRD, Lit-BM-17; PMID 16225846]; S1PR1 [Cui2007, HINT, Wang; PMID 34526663, 34937912, 35412894, 37039481]; SPAG1 [BioGRID, Lit-BM-17; PMID 16368546]; TUB [Cui2007, Wang]; WDR26 [BioGRID, Lit-BM-17; PMID 23625927, 26895380, 22065575]

Intercellular roles and location: adhesion, cell adhesion, intracellular, plasma membrane
NetPath pathways: Corticotropin-releasing hormone (CRH); Thyroid-stimulating hormone (TSH)

Target: GNB1
Identifier: P62873
Protein name: Guanine nucleotide-binding protein G(I)/G(S)/G(T) subunit beta-1